HPGDS (Homo sapiens): relations recorded in Comparative Toxicogenomics Database
Gene-to-gene relations here were derived automatically, often by joining two papers through a shared chemical. They need not mean that one gene acts on the other.

HPGDS has its state changed by CYP2B6 [PMID 27839851, 32278787].
HPGDS is affected by 2,2',4,4'-Tetrabromodiphenyl ether [PMID 31675489]; 2,4,6-tribromophenol [PMID 31675489]; 2,4-dibromophenyl 2,4,6-tribromophenyl ether [PMID 31675489]; 3,3',5,5'-tetrabromobisphenol A [PMID 31675489]; Arsenic Trioxide [PMID 19128835]; DDE; FREE Fe [PMID 20368581]; H2O [PMID 22546671]; Iron [PMID 20368581]; Water [PMID 22546671]; benzo[a]pyrene [PMID 22316170, 27901495]; bisphenol A [PMID 31601247]; coumarin [PMID 35688186]; decabromodiphenyl ether [PMID 31675489]; erythrosin B [PMID 25603235]; formaldehyde [PMID 27905399]; fulvestrant [PMID 31601247]; isoquinolines; pencycuron; pentanal [PMID 26079696]; sanguinarine [PMID 25603235]; sulforaphane [PMID 26833863]; suramin [PMID 25603235].